NFKB signaling and MDR gene expression
Redox Regulation of Multidrug Resistance in Cancer Chemotherapy: Molecular Mechanisms and Therapeutic Opportunities. Macus Tien Kuo. Antioxid Redox Signal. 2009 Jan;11(1):99-133. PMC2577715, F4

NF-κB signaling and MDR gene expression. Activation of mdr1b expression by the carcinogens 2–AAF and DEN is shown in two different pathways but converges into NF-κB signaling. Induction by 2–AAF is through the activation of PI3K signaling, whereas that by DEN occurs through the Toll-like receptor (TLR) signaling pathway. Membrane TLRs recognize external signals. When activated, the majority of TLRs induce activation of NF-κB and cytokine production in a MyD88–mediated manner. Also shown is the nonconventional transduction pathway induced by CD40 and EBV.

Candidate Homo sapiens genes, from OCR of the figure and alias matching: CD40, MYD88, RELB
